KLRG1: pathway-derived functional interactions
Reactome functional interaction network. Organism: Homo sapiens.

- KLRG1 acts on and is acted on by [activation] FCER1A, FCER1G, IGHE, LYN, MS4A2, SYK.
- KLRG1 is functionally linked, without direction, to [same complex, shared input] CDH1, INPP5D, PTPN11.